Organism: Bacillus subtilis 168
Source: CoryneRegNet 7

Targets (14):
- acsA (BSU_29680), acetyl-CoA synthetase: experimental (DBTBS), PMID 10231480
- comK (BSU_10420), competence transcription factor (CTF): site AAATATCATTAAAAGATGATTTTATCTTAAATGTTAAAAAAACCTGTCGTTTTACAAAAACAGAT, experimental (DBTBS), PMID 8830686
Operon starting at BSU_12920
  - dppA (BSU_12920), D-alanyl-aminopeptidase: site ATTTGTTAGAATATTCATAATTTAGTAAAAAAGGAGGA, experimental (DBTBS), PMID 8793880
- gabP (BSU_06310), gamma-aminobutyrate (GABA) permease; proline permease: experimental (DBTBS), PMID 8951816
- hag (BSU_35360), flagellin protein: site CATATTCAGGGAGGAACAAAACAATGAGAATTAACCACAATATTGCAGCGCTTAACACAC, experimental (DBTBS), PMID 12730172
Operon starting at BSU_21770
  - ilvA (BSU_21770), threonine dehydratase: experimental (DBTBS), PMID 12618455, 15060025
- ilvD (BSU_21870), dihydroxy-acid dehydratase: experimental (DBTBS), PMID 12618455, 15060025
Operon starting at BSU_24090
  - ptb (BSU_24090), phosphate BCFA and butyryl coenzyme A transferase: experimental (DBTBS), PMID 10094682
Operon starting at BSU_03770
  - rapC (BSU_03770), response regulator aspartate phosphatase: experimental (DBTBS), PMID 10464187
Operon starting at BSU_03480
  - srfAA (BSU_03480), surfactin synthetase: site CGGTGATAAAAACATTTTTTTCATTTAAACTGAACGGTAGAAAGATAAAAAATATTGAAAACAATGAATAAATAGCCAAAATTGGTT, experimental (DBTBS), PMID 8830686
- citB (BSU_18000), aconitate hydratase (bifunctional aconitase): experimental (DBTBS), PMID 11985717
Operon starting at BSU_39340
  - hutP (BSU_39340), transcriptional antiterminator: site CTCAGTTAATAGTTATCAGAATTTTT, experimental (DBTBS), PMID 8682780
Operon starting at BSU_28310
  - ilvB (BSU_28310), acetohydroxy-acid synthase (large subunit): site TCTTCCATGTTTATATAAAATTAAATAATTCTGGTGTATTCTTGATAGATTAATAAAAAAATTATAAAAACTTTTAACATTTGCAATTCCTTTTGTACCAATAATGAAAGCGTATACAATATAGATTGATTAATCAAAATTGTCTAATAATTTTAAAAAATGCTGTTGACACTGCGTCCAAAGCGGCGTAATATGAGTTC, experimental (DBTBS), PMID 12618455, 15060025, 15228537
Operon starting at BSU_36660
  - ureA (BSU_36660), urease (gamma subunit): experimental (DBTBS), PMID 9287005

Regulon: codY regulon
Regulator gene: BSU_16170, transcriptional regulator, GTP and BCAA-dependent
